FERMT2
Type: protein
Organism: Homo sapiens
Identifier: Q96AC1
Protein name: Fermitin family homolog 2

Targets:
- FERMT2 up-regulates the activity of FBLIM1 by binding. PMID 26037143, PMID 24165133
- FERMT2 up-regulates the activity of SRC by binding. PMID 26037143